arachidonate biosynthesis I (6-desaturase, lower eukaryotes)

Source: MetaCyc pathway diagram

Identifier: PWY-5353

Processes:
1. 2 a ferrocytochrome b5 + a [glycerolipid]-linoleate + 2 H+ + O2 => a [glycerolipid]-γ-linolenate + 2 H2O + 2 a ferricytochrome b5
   catalysed by: acyl-lipid 6-desaturase; acyl-lipid 6-desaturase (endoplasmic reticulum) [endoplasmic reticulum membrane]; acyl-lipid 6-desaturase/acetylenase
2. coenzyme A + a [glycerolipid]-γ-linolenate => γ-linolenoyl-CoA + a glycerolipid
   catalysed by: At1g12640
3. H+ + γ-linolenoyl-CoA + malonyl-CoA => CO2 + 3-oxodihomo γ-linolenoyl-CoA + coenzyme A
   catalysed by: C18-Δ6-polyunsaturated fatty acyl-CoA elongase; polyunsaturated long-chain fatty acid elongase 5 [membrane]; C18 Δ6-polyunsaturated fatty acyl-CoA elongase [endoplasmic reticulum]
4. NAD(P)H + H+ + 3-oxodihomo γ-linolenoyl-CoA => (3R)-hydroxydihomo γ-linolenoyl-CoA + NAD(P)+
5. (3R)-hydroxydihomo γ-linolenoyl-CoA => (2E,8Z,11Z,14Z)-icosatetraenoyl-CoA + H2O
6. NADH + (2E,8Z,11Z,14Z)-icosatetraenoyl-CoA + H+ => NAD+ + dihomo γ-linolenoyl-CoA
7. dihomo γ-linolenoyl-CoA + a glycerolipid => a [glycerolipid]-di-homo-γ-linolenate + coenzyme A
8. 2 H+ + O2 + a [glycerolipid]-di-homo-γ-linolenate + 2 a ferrocytochrome b5 => a [glycerolipid]-arachidonate + 2 a ferricytochrome b5 + 2 H2O
   catalysed by: acyl-lipid 5-desaturase
